Reaction: Alpha-L-Rhamnosides (MNXM491352) + H2O (WATER) = beta-L-rhamnose (MNXM5074) + a non rhamnosylated rhamnosyl acceptor (MNXM8945)
Not balanced or not checked.
Compounds:
- Alpha-L-Rhamnosides (MNXM491352; seedM:cpd22361), C6H11O5*, charge 0, SMILES [*]O[C@@H]1O[C@@H](C)[C@H](O)[C@@H](O)[C@H]1O
- H2O (WATER; mnx:WATER), H2O, charge 0, SMILES [H]O[H]
- beta-L-rhamnose (MNXM5074; chebi:27586), C6H12O5, charge 0, SMILES C[C@@H]1O[C@H](O)[C@H](O)[C@H](O)[C@H]1O
- a non rhamnosylated rhamnosyl acceptor (MNXM8945; metacycM:Non-Rhamonsylated-Rhamnosyl-Acceptors), H4O*, charge 0, SMILES [H]O[*]([H])([H])[H]

The same reaction in each source database:
- ModelSEED: H2O + Alpha-L-Rhamnosides = beta-L-Rhamnose + Non-Rhamonsylated-Rhamnosyl-Acceptors

Names: alpha-L-rhamnosidase
EC numbers: 3.2.1.40 (alpha-L-rhamnosidase)
Source identifiers: ModelSEED rxn41594
MetaNetX MNXR184136
